TRANS-POLYISOPRENYL-PP (cpd28233) in ModelSEED biochemistry

formula C5H9O7P2R, charge -2; SMILES *C/C(C)=C/COP(=O)([O-])OP(=O)([O-])O

Synonyms: a trans-polyisoprenyln-PP; an all-trans-polyisoprenyl diphosphate

MetaCyc TRANS-POLYISOPRENYL-PP

Consumed in:
- 1-4-Dihydroxy-2-naphthoate + TRANS-POLYISOPRENYL-PP <=> CO2 + PPi + Demethylmenaquinols (rxn21342, EC 2.5.1.74)
- 1,4-Dihydroxy-6-naphthoate + TRANS-POLYISOPRENYL-PP <=> PPi + H+ + a 6-carboxy-2-demethylmenaquinol (rxn58903)